ADAM12
Class: enzyme
Family: M12: Astacin/Adamalysin
Genes: human ADAM12; mouse Adam12; rat Adam12

Ligands:
- ilomastat (inhibitor, inhibition; pIC50 8.2; human; PMID 15546732)